# Eprinomectin (USP)
KEGG drug D04037
Also called: Eprinex (TN)

## Properties
* Formula: C46H66NO14R

## Efficacy
* Antiparasitic (veterinary)

## Comment
* Avermectin derivative
* Eprinomectin component B1a (CAS 133305-88-1) (R = -CH(CH3)CH2CH3)
* Eprinomectin component B1b (CAS 133305-89-2) (R = -CH(CH3)2)
* veterinary medicine

## Cross-references
* CAS: 123997-26-2
* PubChem: 47206002
* NIKKAJI: J632.493B
